Overexpressed metabolic pathways in the infection
In vivo gene expression in a Staphylococcus aureus prosthetic joint infection characterized by RNA sequencing and metabolomics: a pilot study. Yijuan Xu, et al. BMC Microbiol. 2016;16:80. PMC4858865, F1

Overexpressed metabolic pathways in the infection. Pathway names are according to the MetaCyc database. Each pathway is assigned with a specific color and the upregulated enzymes in each pathway are indicated. On the bottom, under each pathway fold change of the upregulated enzymes in the current study are listed in the second column while fold change of these enzymes in the human cutaneous abscesses study [] are in the third column

Automatic matches of the figure's words to Homo sapiens gene names (unchecked): AIDA, ARG1, AN
